# Glycerol-3-phosphate dehydrogenase [NAD+], cytoplasmic (gene GPD1, UniProt Q5EA88, BMDBP00931) (part 6 of 47)

Organism: Bos taurus

## Pathways
Cardiolipin Biosynthesis CL(18:0/18:1(9Z)/22:5(4Z,7Z,10Z,13Z,16Z)/22:5(7Z,10Z,13Z,16Z,19Z)) (SMP0078392); Cardiolipin Biosynthesis CL(18:0/18:1(9Z)/22:5(7Z,10Z,13Z,16Z,19Z)/18:0) (SMP0078393); Cardiolipin Biosynthesis CL(18:0/18:1(9Z)/22:5(7Z,10Z,13Z,16Z,19Z)/18:1(11Z)) (SMP0078394); Cardiolipin Biosynthesis CL(18:0/18:1(9Z)/22:5(7Z,10Z,13Z,16Z,19Z)/18:1(9Z)) (SMP0078395); Cardiolipin Biosynthesis CL(18:0/18:1(9Z)/22:5(7Z,10Z,13Z,16Z,19Z)/22:5(4Z,7Z,10Z,13Z,16Z)) (SMP0078396); Cardiolipin Biosynthesis CL(18:0/18:1(9Z)/22:5(7Z,10Z,13Z,16Z,19Z)/22:5(7Z,10Z,13Z,16Z,19Z)) (SMP0078397); Cardiolipin Biosynthesis CL(18:0/18:1(9Z)/22:6(4Z,7Z,10Z,13Z,16Z,19Z)/18:0) (SMP0078398); Cardiolipin Biosynthesis CL(18:0/18:1(9Z)/22:6(4Z,7Z,10Z,13Z,16Z,19Z)/18:1(11Z)) (SMP0078399); Cardiolipin Biosynthesis CL(18:0/18:1(9Z)/22:6(4Z,7Z,10Z,13Z,16Z,19Z)/18:1(9Z)) (SMP0078400); Cardiolipin Biosynthesis CL(18:0/18:1(9Z)/22:6(4Z,7Z,10Z,13Z,16Z,19Z)/22:6(4Z,7Z,10Z,13Z,16Z,19Z)) (SMP0078401); Cardiolipin Biosynthesis CL(18:0/18:2(9Z,12Z)/16:1(9Z)/16:1(9Z)) (SMP0078402); Cardiolipin Biosynthesis CL(18:0/18:2(9Z,12Z)/16:1(9Z)/18:0) (SMP0078403); Cardiolipin Biosynthesis CL(18:0/18:2(9Z,12Z)/16:1(9Z)/18:2(9Z,12Z)) (SMP0078404); Cardiolipin Biosynthesis CL(18:0/18:2(9Z,12Z)/18:0/18:2(9Z,12Z)) (SMP0078405); Cardiolipin Biosynthesis CL(18:0/18:2(9Z,12Z)/18:0/20:4(5Z,8Z,11Z,14Z)) (SMP0078406); Cardiolipin Biosynthesis CL(18:0/18:2(9Z,12Z)/18:0/22:5(4Z,7Z,10Z,13Z,16Z)) (SMP0078407); Cardiolipin Biosynthesis CL(18:0/18:2(9Z,12Z)/18:0/22:5(7Z,10Z,13Z,16Z,19Z)) (SMP0078408); Cardiolipin Biosynthesis CL(18:0/18:2(9Z,12Z)/18:0/22:6(4Z,7Z,10Z,13Z,16Z,19Z)) (SMP0078409); Cardiolipin Biosynthesis CL(18:0/18:2(9Z,12Z)/18:1(11Z)/18:0) (SMP0078410); Cardiolipin Biosynthesis CL(18:0/18:2(9Z,12Z)/18:1(11Z)/18:1(11Z)) (SMP0078411); Cardiolipin Biosynthesis CL(18:0/18:2(9Z,12Z)/18:1(11Z)/18:1(9Z)) (SMP0078412); Cardiolipin Biosynthesis CL(18:0/18:2(9Z,12Z)/18:1(11Z)/18:2(9Z,12Z)) (SMP0078413); Cardiolipin Biosynthesis CL(18:0/18:2(9Z,12Z)/18:1(9Z)/18:0) (SMP0078414); Cardiolipin Biosynthesis CL(18:0/18:2(9Z,12Z)/18:1(9Z)/18:1(11Z)) (SMP0078415); Cardiolipin Biosynthesis CL(18:0/18:2(9Z,12Z)/18:1(9Z)/18:1(9Z)) (SMP0078416); Cardiolipin Biosynthesis CL(18:0/18:2(9Z,12Z)/18:1(9Z)/18:2(9Z,12Z)) (SMP0078417); Cardiolipin Biosynthesis CL(18:0/18:2(9Z,12Z)/18:2(9Z,12Z)/16:0) (SMP0078418); Cardiolipin Biosynthesis CL(18:0/18:2(9Z,12Z)/18:2(9Z,12Z)/16:1(9Z)) (SMP0078419); Cardiolipin Biosynthesis CL(18:0/18:2(9Z,12Z)/18:2(9Z,12Z)/18:0) (SMP0078420); Cardiolipin Biosynthesis CL(18:0/18:2(9Z,12Z)/18:2(9Z,12Z)/18:1(11Z)) (SMP0078421); Cardiolipin Biosynthesis CL(18:0/18:2(9Z,12Z)/18:2(9Z,12Z)/18:1(9Z)) (SMP0078422); Cardiolipin Biosynthesis CL(18:0/18:2(9Z,12Z)/18:2(9Z,12Z)/18:2(9Z,12Z)) (SMP0078423); Cardiolipin Biosynthesis CL(18:0/18:2(9Z,12Z)/18:2(9Z,12Z)/20:4(5Z,8Z,11Z,14Z)) (SMP0078424); Cardiolipin Biosynthesis CL(18:0/18:2(9Z,12Z)/18:2(9Z,12Z)/22:5(4Z,7Z,10Z,13Z,16Z)) (SMP0078425); Cardiolipin Biosynthesis CL(18:0/18:2(9Z,12Z)/18:2(9Z,12Z)/22:5(7Z,10Z,13Z,16Z,19Z)) (SMP0078426); Cardiolipin Biosynthesis CL(18:0/18:2(9Z,12Z)/18:2(9Z,12Z)/22:6(4Z,7Z,10Z,13Z,16Z,19Z)) (SMP0078427); Cardiolipin Biosynthesis CL(18:0/18:2(9Z,12Z)/20:4(5Z,8Z,11Z,14Z)/18:0) (SMP0078428); Cardiolipin Biosynthesis CL(18:0/18:2(9Z,12Z)/20:4(5Z,8Z,11Z,14Z)/18:2(9Z,12Z)) (SMP0078429); Cardiolipin Biosynthesis CL(18:0/18:2(9Z,12Z)/20:4(5Z,8Z,11Z,14Z)/20:4(5Z,8Z,11Z,14Z)) (SMP0078430); Cardiolipin Biosynthesis CL(18:0/18:2(9Z,12Z)/22:5(4Z,7Z,10Z,13Z,16Z)/18:0) (SMP0078431); Cardiolipin Biosynthesis CL(18:0/18:2(9Z,12Z)/22:5(4Z,7Z,10Z,13Z,16Z)/18:2(9Z,12Z)) (SMP0078432); Cardiolipin Biosynthesis CL(18:0/18:2(9Z,12Z)/22:5(4Z,7Z,10Z,13Z,16Z)/22:5(4Z,7Z,10Z,13Z,16Z)) (SMP0078433); Cardiolipin Biosynthesis CL(18:0/18:2(9Z,12Z)/22:5(4Z,7Z,10Z,13Z,16Z)/22:5(7Z,10Z,13Z,16Z,19Z)) (SMP0078434); Cardiolipin Biosynthesis CL(18:0/18:2(9Z,12Z)/22:5(7Z,10Z,13Z,16Z,19Z)/18:0) (SMP0078435); Cardiolipin Biosynthesis CL(18:0/18:2(9Z,12Z)/22:5(7Z,10Z,13Z,16Z,19Z)/18:2(9Z,12Z)) (SMP0078436); Cardiolipin Biosynthesis CL(18:0/18:2(9Z,12Z)/22:5(7Z,10Z,13Z,16Z,19Z)/22:5(4Z,7Z,10Z,13Z,16Z)) (SMP0078437); Cardiolipin Biosynthesis CL(18:0/18:2(9Z,12Z)/22:5(7Z,10Z,13Z,16Z,19Z)/22:5(7Z,10Z,13Z,16Z,19Z)) (SMP0078438); Cardiolipin Biosynthesis CL(18:0/18:2(9Z,12Z)/22:6(4Z,7Z,10Z,13Z,16Z,19Z)/18:0) (SMP0078439); Cardiolipin Biosynthesis CL(18:0/18:2(9Z,12Z)/22:6(4Z,7Z,10Z,13Z,16Z,19Z)/18:2(9Z,12Z)) (SMP0078440); Cardiolipin Biosynthesis CL(18:0/18:2(9Z,12Z)/22:6(4Z,7Z,10Z,13Z,16Z,19Z)/22:6(4Z,7Z,10Z,13Z,16Z,19Z)) (SMP0078441); Cardiolipin Biosynthesis CL(18:0/20:4(5Z,8Z,11Z,14Z)/16:1(9Z)/16:1(9Z)) (SMP0078442); Cardiolipin Biosynthesis CL(18:0/20:4(5Z,8Z,11Z,14Z)/16:1(9Z)/18:0) (SMP0078443); Cardiolipin Biosynthesis CL(18:0/20:4(5Z,8Z,11Z,14Z)/16:1(9Z)/20:4(5Z,8Z,11Z,14Z)) (SMP0078444); Cardiolipin Biosynthesis CL(18:0/20:4(5Z,8Z,11Z,14Z)/18:0/20:4(5Z,8Z,11Z,14Z)) (SMP0078445); Cardiolipin Biosynthesis CL(18:0/20:4(5Z,8Z,11Z,14Z)/18:0/22:5(4Z,7Z,10Z,13Z,16Z)) (SMP0078446); Cardiolipin Biosynthesis CL(18:0/20:4(5Z,8Z,11Z,14Z)/18:0/22:5(7Z,10Z,13Z,16Z,19Z)) (SMP0078447); Cardiolipin Biosynthesis CL(18:0/20:4(5Z,8Z,11Z,14Z)/18:0/22:6(4Z,7Z,10Z,13Z,16Z,19Z)) (SMP0078448); Cardiolipin Biosynthesis CL(18:0/20:4(5Z,8Z,11Z,14Z)/18:1(11Z)/18:0) (SMP0078449); Cardiolipin Biosynthesis CL(18:0/20:4(5Z,8Z,11Z,14Z)/18:1(11Z)/18:1(11Z)) (SMP0078450); Cardiolipin Biosynthesis CL(18:0/20:4(5Z,8Z,11Z,14Z)/18:1(11Z)/18:1(9Z)) (SMP0078451); Cardiolipin Biosynthesis CL(18:0/20:4(5Z,8Z,11Z,14Z)/18:1(11Z)/20:4(5Z,8Z,11Z,14Z)) (SMP0078452); Cardiolipin Biosynthesis CL(18:0/20:4(5Z,8Z,11Z,14Z)/18:1(9Z)/18:0) (SMP0078453); Cardiolipin Biosynthesis CL(18:0/20:4(5Z,8Z,11Z,14Z)/18:1(9Z)/18:1(11Z)) (SMP0078454); Cardiolipin Biosynthesis CL(18:0/20:4(5Z,8Z,11Z,14Z)/18:1(9Z)/18:1(9Z)) (SMP0078455); Cardiolipin Biosynthesis CL(18:0/20:4(5Z,8Z,11Z,14Z)/18:1(9Z)/20:4(5Z,8Z,11Z,14Z)) (SMP0078456); Cardiolipin Biosynthesis CL(18:0/20:4(5Z,8Z,11Z,14Z)/18:2(9Z,12Z)/18:0) (SMP0078457); Cardiolipin Biosynthesis CL(18:0/20:4(5Z,8Z,11Z,14Z)/18:2(9Z,12Z)/18:2(9Z,12Z)) (SMP0078458); Cardiolipin Biosynthesis CL(18:0/20:4(5Z,8Z,11Z,14Z)/18:2(9Z,12Z)/20:4(5Z,8Z,11Z,14Z)) (SMP0078459); Cardiolipin Biosynthesis CL(18:0/20:4(5Z,8Z,11Z,14Z)/20:4(5Z,8Z,11Z,14Z)/16:0) (SMP0078460); Cardiolipin Biosynthesis CL(18:0/20:4(5Z,8Z,11Z,14Z)/20:4(5Z,8Z,11Z,14Z)/16:1(9Z)) (SMP0078461); Cardiolipin Biosynthesis CL(18:0/20:4(5Z,8Z,11Z,14Z)/20:4(5Z,8Z,11Z,14Z)/18:0) (SMP0078462); Cardiolipin Biosynthesis CL(18:0/20:4(5Z,8Z,11Z,14Z)/20:4(5Z,8Z,11Z,14Z)/18:1(11Z)) (SMP0078463); Cardiolipin Biosynthesis CL(18:0/20:4(5Z,8Z,11Z,14Z)/20:4(5Z,8Z,11Z,14Z)/18:1(9Z)) (SMP0078464); Cardiolipin Biosynthesis CL(18:0/20:4(5Z,8Z,11Z,14Z)/20:4(5Z,8Z,11Z,14Z)/18:2(9Z,12Z)) (SMP0078465); Cardiolipin Biosynthesis CL(18:0/20:4(5Z,8Z,11Z,14Z)/20:4(5Z,8Z,11Z,14Z)/20:4(5Z,8Z,11Z,14Z)) (SMP0078466); Cardiolipin Biosynthesis CL(18:0/20:4(5Z,8Z,11Z,14Z)/20:4(5Z,8Z,11Z,14Z)/22:5(4Z,7Z,10Z,13Z,16Z)) (SMP0078467); Cardiolipin Biosynthesis CL(18:0/20:4(5Z,8Z,11Z,14Z)/20:4(5Z,8Z,11Z,14Z)/22:5(7Z,10Z,13Z,16Z,19Z)) (SMP0078468); Cardiolipin Biosynthesis CL(18:0/20:4(5Z,8Z,11Z,14Z)/20:4(5Z,8Z,11Z,14Z)/22:6(4Z,7Z,10Z,13Z,16Z,19Z)) (SMP0078469); Cardiolipin Biosynthesis CL(18:0/20:4(5Z,8Z,11Z,14Z)/22:5(4Z,7Z,10Z,13Z,16Z)/18:0) (SMP0078470); Cardiolipin Biosynthesis CL(18:0/20:4(5Z,8Z,11Z,14Z)/22:5(4Z,7Z,10Z,13Z,16Z)/20:4(5Z,8Z,11Z,14Z)) (SMP0078471); Cardiolipin Biosynthesis CL(18:0/20:4(5Z,8Z,11Z,14Z)/22:5(4Z,7Z,10Z,13Z,16Z)/22:5(4Z,7Z,10Z,13Z,16Z)) (SMP0078472); Cardiolipin Biosynthesis CL(18:0/20:4(5Z,8Z,11Z,14Z)/22:5(4Z,7Z,10Z,13Z,16Z)/22:5(7Z,10Z,13Z,16Z,19Z)) (SMP0078473); Cardiolipin Biosynthesis CL(18:0/20:4(5Z,8Z,11Z,14Z)/22:5(7Z,10Z,13Z,16Z,19Z)/18:0) (SMP0078474); Cardiolipin Biosynthesis CL(18:0/20:4(5Z,8Z,11Z,14Z)/22:5(7Z,10Z,13Z,16Z,19Z)/20:4(5Z,8Z,11Z,14Z)) (SMP0078475); Cardiolipin Biosynthesis CL(18:0/20:4(5Z,8Z,11Z,14Z)/22:5(7Z,10Z,13Z,16Z,19Z)/22:5(4Z,7Z,10Z,13Z,16Z)) (SMP0078476); Cardiolipin Biosynthesis CL(18:0/20:4(5Z,8Z,11Z,14Z)/22:5(7Z,10Z,13Z,16Z,19Z)/22:5(7Z,10Z,13Z,16Z,19Z)) (SMP0078477); Cardiolipin Biosynthesis CL(18:0/20:4(5Z,8Z,11Z,14Z)/22:6(4Z,7Z,10Z,13Z,16Z,19Z)/18:0) (SMP0078478); Cardiolipin Biosynthesis CL(18:0/20:4(5Z,8Z,11Z,14Z)/22:6(4Z,7Z,10Z,13Z,16Z,19Z)/20:4(5Z,8Z,11Z,14Z)) (SMP0078479); Cardiolipin Biosynthesis CL(18:0/20:4(5Z,8Z,11Z,14Z)/22:6(4Z,7Z,10Z,13Z,16Z,19Z)/22:6(4Z,7Z,10Z,13Z,16Z,19Z)) (SMP0078480); Cardiolipin Biosynthesis CL(18:0/22:5(4Z,7Z,10Z,13Z,16Z)/16:1(9Z)/16:1(9Z)) (SMP0078481); Cardiolipin Biosynthesis CL(18:0/22:5(4Z,7Z,10Z,13Z,16Z)/16:1(9Z)/18:0) (SMP0078482); Cardiolipin Biosynthesis CL(18:0/22:5(4Z,7Z,10Z,13Z,16Z)/16:1(9Z)/22:5(4Z,7Z,10Z,13Z,16Z)) (SMP0078483); Cardiolipin Biosynthesis CL(18:0/22:5(4Z,7Z,10Z,13Z,16Z)/16:1(9Z)/22:5(7Z,10Z,13Z,16Z,19Z)) (SMP0078484); Cardiolipin Biosynthesis CL(18:0/22:5(4Z,7Z,10Z,13Z,16Z)/18:0/22:5(4Z,7Z,10Z,13Z,16Z)) (SMP0078485); Cardiolipin Biosynthesis CL(18:0/22:5(4Z,7Z,10Z,13Z,16Z)/18:0/22:5(7Z,10Z,13Z,16Z,19Z)) (SMP0078486); Cardiolipin Biosynthesis CL(18:0/22:5(4Z,7Z,10Z,13Z,16Z)/18:0/22:6(4Z,7Z,10Z,13Z,16Z,19Z)) (SMP0078487); Cardiolipin Biosynthesis CL(18:0/22:5(4Z,7Z,10Z,13Z,16Z)/18:1(11Z)/18:0) (SMP0078488); Cardiolipin Biosynthesis CL(18:0/22:5(4Z,7Z,10Z,13Z,16Z)/18:1(11Z)/18:1(11Z)) (SMP0078489); Cardiolipin Biosynthesis CL(18:0/22:5(4Z,7Z,10Z,13Z,16Z)/18:1(11Z)/18:1(9Z)) (SMP0078490); Cardiolipin Biosynthesis CL(18:0/22:5(4Z,7Z,10Z,13Z,16Z)/18:1(11Z)/22:5(4Z,7Z,10Z,13Z,16Z)) (SMP0078491); Cardiolipin Biosynthesis CL(18:0/22:5(4Z,7Z,10Z,13Z,16Z)/18:1(11Z)/22:5(7Z,10Z,13Z,16Z,19Z)) (SMP0078492); Cardiolipin Biosynthesis CL(18:0/22:5(4Z,7Z,10Z,13Z,16Z)/18:1(9Z)/18:0) (SMP0078493); Cardiolipin Biosynthesis CL(18:0/22:5(4Z,7Z,10Z,13Z,16Z)/18:1(9Z)/18:1(11Z)) (SMP0078494); Cardiolipin Biosynthesis CL(18:0/22:5(4Z,7Z,10Z,13Z,16Z)/18:1(9Z)/18:1(9Z)) (SMP0078495); Cardiolipin Biosynthesis CL(18:0/22:5(4Z,7Z,10Z,13Z,16Z)/18:1(9Z)/22:5(4Z,7Z,10Z,13Z,16Z)) (SMP0078496); Cardiolipin Biosynthesis CL(18:0/22:5(4Z,7Z,10Z,13Z,16Z)/18:1(9Z)/22:5(7Z,10Z,13Z,16Z,19Z)) (SMP0078497); Cardiolipin Biosynthesis CL(18:0/22:5(4Z,7Z,10Z,13Z,16Z)/18:2(9Z,12Z)/18:0) (SMP0078498); Cardiolipin Biosynthesis CL(18:0/22:5(4Z,7Z,10Z,13Z,16Z)/18:2(9Z,12Z)/18:2(9Z,12Z)) (SMP0078499); Cardiolipin Biosynthesis CL(18:0/22:5(4Z,7Z,10Z,13Z,16Z)/18:2(9Z,12Z)/22:5(4Z,7Z,10Z,13Z,16Z)) (SMP0078500); Cardiolipin Biosynthesis CL(18:0/22:5(4Z,7Z,10Z,13Z,16Z)/18:2(9Z,12Z)/22:5(7Z,10Z,13Z,16Z,19Z)) (SMP0078501); Cardiolipin Biosynthesis CL(18:0/22:5(4Z,7Z,10Z,13Z,16Z)/20:4(5Z,8Z,11Z,14Z)/18:0) (SMP0078502); Cardiolipin Biosynthesis CL(18:0/22:5(4Z,7Z,10Z,13Z,16Z)/20:4(5Z,8Z,11Z,14Z)/20:4(5Z,8Z,11Z,14Z)) (SMP0078503); Cardiolipin Biosynthesis CL(18:0/22:5(4Z,7Z,10Z,13Z,16Z)/20:4(5Z,8Z,11Z,14Z)/22:5(4Z,7Z,10Z,13Z,16Z)) (SMP0078504); Cardiolipin Biosynthesis CL(18:0/22:5(4Z,7Z,10Z,13Z,16Z)/20:4(5Z,8Z,11Z,14Z)/22:5(7Z,10Z,13Z,16Z,19Z)) (SMP0078505); Cardiolipin Biosynthesis CL(18:0/22:5(4Z,7Z,10Z,13Z,16Z)/22:5(4Z,7Z,10Z,13Z,16Z)/16:0) (SMP0078506); Cardiolipin Biosynthesis CL(18:0/22:5(4Z,7Z,10Z,13Z,16Z)/22:5(4Z,7Z,10Z,13Z,16Z)/16:1(9Z)) (SMP0078507); Cardiolipin Biosynthesis CL(18:0/22:5(4Z,7Z,10Z,13Z,16Z)/22:5(4Z,7Z,10Z,13Z,16Z)/18:0) (SMP0078508); Cardiolipin Biosynthesis CL(18:0/22:5(4Z,7Z,10Z,13Z,16Z)/22:5(4Z,7Z,10Z,13Z,16Z)/18:1(11Z)) (SMP0078509); Cardiolipin Biosynthesis CL(18:0/22:5(4Z,7Z,10Z,13Z,16Z)/22:5(4Z,7Z,10Z,13Z,16Z)/18:1(9Z)) (SMP0078510); Cardiolipin Biosynthesis CL(18:0/22:5(4Z,7Z,10Z,13Z,16Z)/22:5(4Z,7Z,10Z,13Z,16Z)/18:2(9Z,12Z)) (SMP0078511); Cardiolipin Biosynthesis CL(18:0/22:5(4Z,7Z,10Z,13Z,16Z)/22:5(4Z,7Z,10Z,13Z,16Z)/20:4(5Z,8Z,11Z,14Z)) (SMP0078512); Cardiolipin Biosynthesis CL(18:0/22:5(4Z,7Z,10Z,13Z,16Z)/22:5(4Z,7Z,10Z,13Z,16Z)/22:5(4Z,7Z,10Z,13Z,16Z)) (SMP0078513); Cardiolipin Biosynthesis CL(18:0/22:5(4Z,7Z,10Z,13Z,16Z)/22:5(4Z,7Z,10Z,13Z,16Z)/22:5(7Z,10Z,13Z,16Z,19Z)) (SMP0078514); Cardiolipin Biosynthesis CL(18:0/22:5(4Z,7Z,10Z,13Z,16Z)/22:5(4Z,7Z,10Z,13Z,16Z)/22:6(4Z,7Z,10Z,13Z,16Z,19Z)) (SMP0078515); Cardiolipin Biosynthesis CL(18:0/22:5(4Z,7Z,10Z,13Z,16Z)/22:5(7Z,10Z,13Z,16Z,19Z)/16:0) (SMP0078516); Cardiolipin Biosynthesis CL(18:0/22:5(4Z,7Z,10Z,13Z,16Z)/22:5(7Z,10Z,13Z,16Z,19Z)/16:1(9Z)) (SMP0078517); Cardiolipin Biosynthesis CL(18:0/22:5(4Z,7Z,10Z,13Z,16Z)/22:5(7Z,10Z,13Z,16Z,19Z)/18:0) (SMP0078518); Cardiolipin Biosynthesis CL(18:0/22:5(4Z,7Z,10Z,13Z,16Z)/22:5(7Z,10Z,13Z,16Z,19Z)/18:1(11Z)) (SMP0078519); Cardiolipin Biosynthesis CL(18:0/22:5(4Z,7Z,10Z,13Z,16Z)/22:5(7Z,10Z,13Z,16Z,19Z)/18:1(9Z)) (SMP0078520); Cardiolipin Biosynthesis CL(18:0/22:5(4Z,7Z,10Z,13Z,16Z)/22:5(7Z,10Z,13Z,16Z,19Z)/18:2(9Z,12Z)) (SMP0078521); Cardiolipin Biosynthesis CL(18:0/22:5(4Z,7Z,10Z,13Z,16Z)/22:5(7Z,10Z,13Z,16Z,19Z)/20:4(5Z,8Z,11Z,14Z)) (SMP0078522); Cardiolipin Biosynthesis CL(18:0/22:5(4Z,7Z,10Z,13Z,16Z)/22:5(7Z,10Z,13Z,16Z,19Z)/22:5(4Z,7Z,10Z,13Z,16Z)) (SMP0078523); Cardiolipin Biosynthesis CL(18:0/22:5(4Z,7Z,10Z,13Z,16Z)/22:5(7Z,10Z,13Z,16Z,19Z)/22:5(7Z,10Z,13Z,16Z,19Z)) (SMP0078524); Cardiolipin Biosynthesis CL(18:0/22:5(4Z,7Z,10Z,13Z,16Z)/22:5(7Z,10Z,13Z,16Z,19Z)/22:6(4Z,7Z,10Z,13Z,16Z,19Z)) (SMP0078525); Cardiolipin Biosynthesis CL(18:0/22:5(4Z,7Z,10Z,13Z,16Z)/22:6(4Z,7Z,10Z,13Z,16Z,19Z)/18:0) (SMP0078526); Cardiolipin Biosynthesis CL(18:0/22:5(4Z,7Z,10Z,13Z,16Z)/22:6(4Z,7Z,10Z,13Z,16Z,19Z)/22:5(4Z,7Z,10Z,13Z,16Z)) (SMP0078527); Cardiolipin Biosynthesis CL(18:0/22:5(4Z,7Z,10Z,13Z,16Z)/22:6(4Z,7Z,10Z,13Z,16Z,19Z)/22:5(7Z,10Z,13Z,16Z,19Z)) (SMP0078528); Cardiolipin Biosynthesis CL(18:0/22:5(4Z,7Z,10Z,13Z,16Z)/22:6(4Z,7Z,10Z,13Z,16Z,19Z)/22:6(4Z,7Z,10Z,13Z,16Z,19Z)) (SMP0078529); Cardiolipin Biosynthesis CL(18:0/22:5(7Z,10Z,13Z,16Z,19Z)/16:1(9Z)/16:1(9Z)) (SMP0078530); Cardiolipin Biosynthesis CL(18:0/22:5(7Z,10Z,13Z,16Z,19Z)/16:1(9Z)/18:0) (SMP0078531); Cardiolipin Biosynthesis CL(18:0/22:5(7Z,10Z,13Z,16Z,19Z)/16:1(9Z)/22:5(4Z,7Z,10Z,13Z,16Z)) (SMP0078532); Cardiolipin Biosynthesis CL(18:0/22:5(7Z,10Z,13Z,16Z,19Z)/16:1(9Z)/22:5(7Z,10Z,13Z,16Z,19Z)) (SMP0078533); Cardiolipin Biosynthesis CL(18:0/22:5(7Z,10Z,13Z,16Z,19Z)/18:0/22:5(7Z,10Z,13Z,16Z,19Z)) (SMP0078534); Cardiolipin Biosynthesis CL(18:0/22:5(7Z,10Z,13Z,16Z,19Z)/18:0/22:6(4Z,7Z,10Z,13Z,16Z,19Z)) (SMP0078535); Cardiolipin Biosynthesis CL(18:0/22:5(7Z,10Z,13Z,16Z,19Z)/18:1(11Z)/18:0) (SMP0078536); Cardiolipin Biosynthesis CL(18:0/22:5(7Z,10Z,13Z,16Z,19Z)/18:1(11Z)/18:1(11Z)) (SMP0078537); Cardiolipin Biosynthesis CL(18:0/22:5(7Z,10Z,13Z,16Z,19Z)/18:1(11Z)/18:1(9Z)) (SMP0078538); Cardiolipin Biosynthesis CL(18:0/22:5(7Z,10Z,13Z,16Z,19Z)/18:1(11Z)/22:5(4Z,7Z,10Z,13Z,16Z)) (SMP0078539); Cardiolipin Biosynthesis CL(18:0/22:5(7Z,10Z,13Z,16Z,19Z)/18:1(11Z)/22:5(7Z,10Z,13Z,16Z,19Z)) (SMP0078540); Cardiolipin Biosynthesis CL(18:0/22:5(7Z,10Z,13Z,16Z,19Z)/18:1(9Z)/18:0) (SMP0078541); Cardiolipin Biosynthesis CL(18:0/22:5(7Z,10Z,13Z,16Z,19Z)/18:1(9Z)/18:1(11Z)) (SMP0078542); Cardiolipin Biosynthesis CL(18:0/22:5(7Z,10Z,13Z,16Z,19Z)/18:1(9Z)/18:1(9Z)) (SMP0078543); Cardiolipin Biosynthesis CL(18:0/22:5(7Z,10Z,13Z,16Z,19Z)/18:1(9Z)/22:5(4Z,7Z,10Z,13Z,16Z)) (SMP0078544); Cardiolipin Biosynthesis CL(18:0/22:5(7Z,10Z,13Z,16Z,19Z)/18:1(9Z)/22:5(7Z,10Z,13Z,16Z,19Z)) (SMP0078545); Cardiolipin Biosynthesis CL(18:0/22:5(7Z,10Z,13Z,16Z,19Z)/18:2(9Z,12Z)/18:0) (SMP0078546); Cardiolipin Biosynthesis CL(18:0/22:5(7Z,10Z,13Z,16Z,19Z)/18:2(9Z,12Z)/18:2(9Z,12Z)) (SMP0078547); Cardiolipin Biosynthesis CL(18:0/22:5(7Z,10Z,13Z,16Z,19Z)/18:2(9Z,12Z)/22:5(4Z,7Z,10Z,13Z,16Z)) (SMP0078548); Cardiolipin Biosynthesis CL(18:0/22:5(7Z,10Z,13Z,16Z,19Z)/18:2(9Z,12Z)/22:5(7Z,10Z,13Z,16Z,19Z)) (SMP0078549); Cardiolipin Biosynthesis CL(18:0/22:5(7Z,10Z,13Z,16Z,19Z)/20:4(5Z,8Z,11Z,14Z)/18:0) (SMP0078550); Cardiolipin Biosynthesis CL(18:0/22:5(7Z,10Z,13Z,16Z,19Z)/20:4(5Z,8Z,11Z,14Z)/20:4(5Z,8Z,11Z,14Z)) (SMP0078551); Cardiolipin Biosynthesis CL(18:0/22:5(7Z,10Z,13Z,16Z,19Z)/20:4(5Z,8Z,11Z,14Z)/22:5(4Z,7Z,10Z,13Z,16Z)) (SMP0078552); Cardiolipin Biosynthesis CL(18:0/22:5(7Z,10Z,13Z,16Z,19Z)/20:4(5Z,8Z,11Z,14Z)/22:5(7Z,10Z,13Z,16Z,19Z)) (SMP0078553); Cardiolipin Biosynthesis CL(18:0/22:5(7Z,10Z,13Z,16Z,19Z)/22:5(4Z,7Z,10Z,13Z,16Z)/16:0) (SMP0078554); Cardiolipin Biosynthesis CL(18:0/22:5(7Z,10Z,13Z,16Z,19Z)/22:5(4Z,7Z,10Z,13Z,16Z)/16:1(9Z)) (SMP0078555); Cardiolipin Biosynthesis CL(18:0/22:5(7Z,10Z,13Z,16Z,19Z)/22:5(4Z,7Z,10Z,13Z,16Z)/18:0) (SMP0078556); Cardiolipin Biosynthesis CL(18:0/22:5(7Z,10Z,13Z,16Z,19Z)/22:5(4Z,7Z,10Z,13Z,16Z)/18:1(11Z)) (SMP0078557); Cardiolipin Biosynthesis CL(18:0/22:5(7Z,10Z,13Z,16Z,19Z)/22:5(4Z,7Z,10Z,13Z,16Z)/18:1(9Z)) (SMP0078558); Cardiolipin Biosynthesis CL(18:0/22:5(7Z,10Z,13Z,16Z,19Z)/22:5(4Z,7Z,10Z,13Z,16Z)/18:2(9Z,12Z)) (SMP0078559); Cardiolipin Biosynthesis CL(18:0/22:5(7Z,10Z,13Z,16Z,19Z)/22:5(4Z,7Z,10Z,13Z,16Z)/20:4(5Z,8Z,11Z,14Z)) (SMP0078560); Cardiolipin Biosynthesis CL(18:0/22:5(7Z,10Z,13Z,16Z,19Z)/22:5(4Z,7Z,10Z,13Z,16Z)/22:5(4Z,7Z,10Z,13Z,16Z)) (SMP0078561); Cardiolipin Biosynthesis CL(18:0/22:5(7Z,10Z,13Z,16Z,19Z)/22:5(4Z,7Z,10Z,13Z,16Z)/22:5(7Z,10Z,13Z,16Z,19Z)) (SMP0078562); Cardiolipin Biosynthesis CL(18:0/22:5(7Z,10Z,13Z,16Z,19Z)/22:5(4Z,7Z,10Z,13Z,16Z)/22:6(4Z,7Z,10Z,13Z,16Z,19Z)) (SMP0078563); Cardiolipin Biosynthesis CL(18:0/22:5(7Z,10Z,13Z,16Z,19Z)/22:5(7Z,10Z,13Z,16Z,19Z)/16:0) (SMP0078564); Cardiolipin Biosynthesis CL(18:0/22:5(7Z,10Z,13Z,16Z,19Z)/22:5(7Z,10Z,13Z,16Z,19Z)/16:1(9Z)) (SMP0078565); Cardiolipin Biosynthesis CL(18:0/22:5(7Z,10Z,13Z,16Z,19Z)/22:5(7Z,10Z,13Z,16Z,19Z)/18:0) (SMP0078566); Cardiolipin Biosynthesis CL(18:0/22:5(7Z,10Z,13Z,16Z,19Z)/22:5(7Z,10Z,13Z,16Z,19Z)/18:1(11Z)) (SMP0078567); Cardiolipin Biosynthesis CL(18:0/22:5(7Z,10Z,13Z,16Z,19Z)/22:5(7Z,10Z,13Z,16Z,19Z)/18:1(9Z)) (SMP0078568); Cardiolipin Biosynthesis CL(18:0/22:5(7Z,10Z,13Z,16Z,19Z)/22:5(7Z,10Z,13Z,16Z,19Z)/18:2(9Z,12Z)) (SMP0078569); Cardiolipin Biosynthesis CL(18:0/22:5(7Z,10Z,13Z,16Z,19Z)/22:5(7Z,10Z,13Z,16Z,19Z)/20:4(5Z,8Z,11Z,14Z)) (SMP0078570); Cardiolipin Biosynthesis CL(18:0/22:5(7Z,10Z,13Z,16Z,19Z)/22:5(7Z,10Z,13Z,16Z,19Z)/22:5(4Z,7Z,10Z,13Z,16Z)) (SMP0078571); Cardiolipin Biosynthesis CL(18:0/22:5(7Z,10Z,13Z,16Z,19Z)/22:5(7Z,10Z,13Z,16Z,19Z)/22:5(7Z,10Z,13Z,16Z,19Z)) (SMP0078572); Cardiolipin Biosynthesis CL(18:0/22:5(7Z,10Z,13Z,16Z,19Z)/22:5(7Z,10Z,13Z,16Z,19Z)/22:6(4Z,7Z,10Z,13Z,16Z,19Z)) (SMP0078573); Cardiolipin Biosynthesis CL(18:0/22:5(7Z,10Z,13Z,16Z,19Z)/22:6(4Z,7Z,10Z,13Z,16Z,19Z)/18:0) (SMP0078574); Cardiolipin Biosynthesis CL(18:0/22:5(7Z,10Z,13Z,16Z,19Z)/22:6(4Z,7Z,10Z,13Z,16Z,19Z)/22:5(4Z,7Z,10Z,13Z,16Z)) (SMP0078575); Cardiolipin Biosynthesis CL(18:0/22:5(7Z,10Z,13Z,16Z,19Z)/22:6(4Z,7Z,10Z,13Z,16Z,19Z)/22:5(7Z,10Z,13Z,16Z,19Z)) (SMP0078576); Cardiolipin Biosynthesis CL(18:0/22:5(7Z,10Z,13Z,16Z,19Z)/22:6(4Z,7Z,10Z,13Z,16Z,19Z)/22:6(4Z,7Z,10Z,13Z,16Z,19Z)) (SMP0078577); Cardiolipin Biosynthesis CL(18:0/22:6(4Z,7Z,10Z,13Z,16Z,19Z)/16:1(9Z)/16:1(9Z)) (SMP0078578); Cardiolipin Biosynthesis CL(18:0/22:6(4Z,7Z,10Z,13Z,16Z,19Z)/16:1(9Z)/18:0) (SMP0078579); Cardiolipin Biosynthesis CL(18:0/22:6(4Z,7Z,10Z,13Z,16Z,19Z)/16:1(9Z)/22:6(4Z,7Z,10Z,13Z,16Z,19Z)) (SMP0078580); Cardiolipin Biosynthesis CL(18:0/22:6(4Z,7Z,10Z,13Z,16Z,19Z)/18:0/22:6(4Z,7Z,10Z,13Z,16Z,19Z)) (SMP0078581); Cardiolipin Biosynthesis CL(18:0/22:6(4Z,7Z,10Z,13Z,16Z,19Z)/18:1(11Z)/18:0) (SMP0078582); Cardiolipin Biosynthesis CL(18:0/22:6(4Z,7Z,10Z,13Z,16Z,19Z)/18:1(11Z)/18:1(11Z)) (SMP0078583); Cardiolipin Biosynthesis CL(18:0/22:6(4Z,7Z,10Z,13Z,16Z,19Z)/18:1(11Z)/18:1(9Z)) (SMP0078584); Cardiolipin Biosynthesis CL(18:0/22:6(4Z,7Z,10Z,13Z,16Z,19Z)/18:1(11Z)/22:6(4Z,7Z,10Z,13Z,16Z,19Z)) (SMP0078585); Cardiolipin Biosynthesis CL(18:0/22:6(4Z,7Z,10Z,13Z,16Z,19Z)/18:1(9Z)/18:0) (SMP0078586); Cardiolipin Biosynthesis CL(18:0/22:6(4Z,7Z,10Z,13Z,16Z,19Z)/18:1(9Z)/18:1(11Z)) (SMP0078587); Cardiolipin Biosynthesis CL(18:0/22:6(4Z,7Z,10Z,13Z,16Z,19Z)/18:1(9Z)/18:1(9Z)) (SMP0078588); Cardiolipin Biosynthesis CL(18:0/22:6(4Z,7Z,10Z,13Z,16Z,19Z)/18:1(9Z)/22:6(4Z,7Z,10Z,13Z,16Z,19Z)) (SMP0078589); Cardiolipin Biosynthesis CL(18:0/22:6(4Z,7Z,10Z,13Z,16Z,19Z)/18:2(9Z,12Z)/18:0) (SMP0078590); Cardiolipin Biosynthesis CL(18:0/22:6(4Z,7Z,10Z,13Z,16Z,19Z)/18:2(9Z,12Z)/18:2(9Z,12Z)) (SMP0078591)